CPD-8540 (cpd25341) in ModelSEED biochemistry

formula C6H11O6R, charge 0; SMILES *O[C@H]1O[C@H](CO)[C@@H](O)[C@H](O)[C@H]1O

MetaCyc CPD-8540

Formed in:
- ADPglucose + General-Protein-Substrates <=> ADP + CPD-8540 (rxn17498, EC 2.4.1.113)
- Protein + UDP-GLUCOSE <=> UDP + CPD-8540 (rxn27511, EC 2.4.1.112)
- General-Protein-Substrates + UDP-GLUCOSE <=> UDP + CPD-8540 (rxn27512, EC 2.4.1.112)